Equation: D-glucarate = 5-dehydro-4-deoxy-D-glucarate + H2O
Left side:
- D-glucarate [D-glucarate(2−)]: CHEBI:30612; formula C6H8O8, charge -2; SMILES O=C([O-])[C@@H](O)[C@@H](O)[C@H](O)[C@@H](O)C(=O)[O-]
Right side:
- 5-dehydro-4-deoxy-D-glucarate [5-dehydro-4-deoxy-D-glucarate(2−)]: CHEBI:42819; formula C6H6O7, charge -2; SMILES O=C([O-])C(=O)C[C@H](O)[C@@H](O)C(=O)[O-]
- H2O [water]: CHEBI:15377; formula H2O, charge 0; SMILES O
Reaction SMILES (left to right): O=C([O-])[C@@H](O)[C@@H](O)[C@H](O)[C@@H](O)C(=O)[O-]>>O=C([O-])C(=O)C[C@H](O)[C@@H](O)C(=O)[O-].[H]O[H]
Status: approved, chemically balanced.

Enzymes curated in Swiss-Prot (7 proteins, 6 organisms):
- Acinetobacter baylyi (strain ATCC 33305 / BD413 / ADP1): gudD (Q6FFQ2; experimental; PMID:18364348)
- Escherichia coli (strain K12): gudD (P0AES2; experimental; PMID:10769114, PMID:11513584, PMID:9772162); gudX (Q46915; experimental; PMID:9772162)
- Bacillus subtilis (strain 168): gudD (P42238; by similarity)
- Escherichia coli O157:H7: gudD (P0AES3; by similarity)
- Pseudomonas putida (Arthrobacter siderocapsulatus): gudD (P42206; by similarity)
- Streptomyces coelicolor (strain ATCC BAA-471 / A3(2) / M145): gudD (Q9RDE9; by similarity)

Literature: PMID:18364348

Enzyme classification: EC 4.2.1.40, glucarate dehydratase
Gene Ontology function: GO:0008872 glucarate dehydratase activity
Cross-references: EcoCyc GLUCARDEHYDRA-RXN; MetaCyc GLUCARDEHYDRA-RXN; KEGG R02752
Rhea entry RHEA:14573.
